CircPRKCH modulates extracellular matrix formation and metabolism by regulating the miR-145/HGF axis in osteoarthritis
CircPRKCH modulates extracellular matrix formation and metabolism by regulating the miR-145/HGF axis in osteoarthritis. Wenzhong Que, et al. Arthritis Res Ther. 2022;24:216. PMC9447342, F7

The schematic diagram of circPRKCH regulation mechanism in OA. CircPRKCH promoted c-MET phosphorylation and activated the HGF/c-MET signaling pathway by directly binding miR-145 to disinhibit HGF, leading to ECM degradation and OA occurrence

Text mining of the figure suggests these Homo sapiens genes: HGF, MMP3, MMP13
Text mining of the figure suggests these Mus musculus genes: Hgf, Mmp3, Mmp13
